Nucleosides and Nucleotides (pathway)

ModelSEED model template for Gram-positive bacteria, version 7. Each reaction is followed by the functional roles that bring it into a model.

ATP + Formate + GAR => ADP + Phosphate + H+ + N-Formyl-GAR (rxn04783; conditional)
  requires: Phosphoribosylglycinamide formyltransferase 2 (EC 2.1.2.-) OR Formate-dependent phosphoribosylglycinamide formyltransferase
ATP + H2CO3 + AIR => ADP + Phosphate + H+ + 5'-Phosphoribosyl-4-carboxy-5-aminoimidazole (rxn05229; conditional)
S-Dihydroorotate + Ubiquinone-8 => Orotate + Ubiquinol-8 (rxn08335; conditional)
  requires: Dihydroorotate dehydrogenase (EC 1.3.3.1) OR dihydroorotate dehydrogenase (quinone) (EC 1.3.5.2) OR Dihydroorotate dehydrogenase, catalytic subunit (EC 1.3.3.1) OR Dihydroorotate dehydrogenase electron transfer subunit (EC 1.3.3.1)
S-Dihydroorotate + Menaquinone 8 => Orotate + Menaquinol 8 (rxn08336; conditional)
  requires: Dihydroorotate dehydrogenase (EC 1.3.3.1) OR dihydroorotate dehydrogenase (quinone) (EC 1.3.5.2) OR Dihydroorotate dehydrogenase, catalytic subunit (EC 1.3.3.1) OR Dihydroorotate dehydrogenase electron transfer subunit (EC 1.3.3.1)
H+ [extracellular] + Uracil [extracellular] <=> H+ [cytosol] + Uracil [cytosol] (rxn05197; conditional)
  requires: Cytosine/purine/uracil/thiamine/allantoin permease family protein OR Uracil permease OR Uracil-xanthine permease OR Pyrimidine permease RutG OR Uracil:proton symporter UraA OR Pyrimidine permease
H+ [extracellular] + XAN [extracellular] <=> H+ [cytosol] + XAN [cytosol] (rxn05202; conditional)
  requires: Xanthine permease OR Uracil-xanthine permease OR Xanthine:proton symporter XanP OR Xanthine:proton symporter XanQ OR Xanthine:proton symporter PbuX
H+ [extracellular] + Cytosine [extracellular] <=> H+ [cytosol] + Cytosine [cytosol] (rxn05527; conditional)
  requires: (Cytosine permease AND Purine-cytosine permease) OR Cytosine/purine/uracil/thiamine/allantoin permease family protein
H+ [extracellular] + Xanthosine [extracellular] <=> H+ [cytosol] + Xanthosine [cytosol] (rxn05680; conditional)
  requires: Xanthosine permease
H+ [extracellular] + Thiamin [extracellular] <=> H+ [cytosol] + Thiamin [cytosol] (rxn09657; conditional)
  requires: Cytosine/purine/uracil/thiamine/allantoin permease family protein